Relations of Homo sapiens LINC01932 in Comparative Toxicogenomics Database, through Pathway Commons

LINC01932 is affected by sodium arsenite [PMID 34032870].